Arl6ip1 (MGI:MGI:1858943)
Organism: Mus musculus
Type: Gene Ontology causal activity model

Annotated activities:
- Arl6ip1 acts causally upstream of or within cotranslational protein targeting to membrane [PMID 10508919]
- Arl6ip1 has protein binding; input Arl6 [PMID 10508919]
Other statements:
- Arl6ip1 (located in cytoplasm) [PMID 10995579]
- Arl6ip1 (located in cytosol) [PMID 10508919]
- Arl6ip1 (located in membrane) [PMID 10995579]
- Arl6ip1 (part of Sec61 translocon complex) [PMID 10508919]